# AUP1-OS9-SEL1L-UBC6e-UBXD8 complex

Organism: Homo sapiens
Source: CORUM
Cell line: HeLa cells
Purification: anti tag coimmunoprecipitation
Reference: PMID 18711132

Subunits (5):
- AUP1 (AUP1 lipid droplet regulating VLDL assembly factor): Lipid droplet-regulating VLDL assembly factor AUP1
- FAF2 (Fas associated factor family member 2): FAS-associated factor 2
- OS9 (OS9 endoplasmic reticulum lectin): Protein OS-9
- SEL1L (SEL1L adaptor subunit of SYVN1 ubiquitin ligase): Protein sel-1 homolog 1
- UBE2J1 (ubiquitin conjugating enzyme E2 J1): Ubiquitin-conjugating enzyme E2 J1

Synonyms: AUP1-OS9-SEL1L-UBE2J1-FAF2 complex
Functions: endoplasmic reticulum membrane; retrograde protein transport, ER to cytosol; ERAD pathway
